Relations of Homo sapiens FSD1L in Comparative Toxicogenomics Database, through Pathway Commons
Pathway Commons computed the links between genes from records about chemicals. Many just mean that two genes share a chemical or a treatment in the cited papers.

FSD1L has its expression controlled by NOG [PMID 27188386]; TGFB1 [PMID 30165855].
FSD1L is affected by 17beta-estradiol [PMID 30165855]; 2-palmitoylglycerol [PMID 37199045]; CGP 52608 [PMID 28238834]; CH-223191 [PMID 28655636]; N(alpha)-methyl-L-tryptophan [PMID 31054353]; S-(1,2-dichlorovinyl)-L-cysteine [PMID 35811015]; Salinomycin [PMID 19682730]; Vincristine [PMID 23649840]; acrolein [PMID 32699268]; alpha-pinene [PMID 32699268]; aristolochic acid A [PMID 33212167]; benzo[a]pyrene [PMID 27901495]; bortezomib [PMID 20977926]; cadmium atom [PMID 35301059]; cisplatin [PMID 27392435]; copper(II) oxide [PMID 22077320]; cyclosporin A [PMID 25562108]; dorsomorphin [PMID 27188386]; entinostat [PMID 27188386]; ethyl methanesulfonate [PMID 23649840]; formaldehyde [PMID 20655997]; leflunomide [PMID 28988120]; lipopolysaccharide [PMID 35811015]; methyl methanesulfonate [PMID 23649840]; methylmercury chloride [PMID 28001369].
FSD1L is affected by ochratoxin A [PMID 30559759]; ozone [PMID 32699268]; phenylmercury acetate [PMID 27188386]; sodium arsenite [PMID 34032870]; sunitinib [PMID 31533062]; theophylline [PMID 18951874]; torcetrapib [PMID 23228038]; trichostatin A [PMID 26272509, 27188386]; valproic acid [PMID 23179753, 24383497, 25192806, 26272509, 27188386, 28001369 and 1 more]; volatile organic compound [PMID 32699268]; vorinostat [PMID 27188386]; zoledronic acid [PMID 24714768].
FSD1L is in a complex with RORA.